A compound

Properties:
* Formula: C7H8O6
* Exact mass: 188.0321
* Mol weight: 188.13

Reactions:
* 2-Methylcitrate <=> this compound + H2O (R04424, EC 4.2.1.79)
* (2S,3R)-3-Hydroxybutane-1,2,3-tricarboxylate <=> this compound + H2O (R04425, EC 4.2.1.99)
* 2-Methyl-trans-aconitate <=> this compound (R11264, EC 5.3.3.-)

Pathways:
* Propanoate metabolism (map00640)
* Metabolic pathways (map01100)
* Microbial metabolism in diverse environments (map01120)
* Carbon metabolism (map01200)

Modules:
* Methylcitrate cycle (M00982)

This compound is (Z)-But-2-ene-1,2,3-tricarboxylate.
KEGG compound C04225
Also called: cis-2-Methylaconitate

Cross-references:
* PubChem: 6896
* ChEBI: 16717
* J-GLOBAL: J678.271J
